Category: Transient receptor potential cation channels
Organism: Homo sapiens
Source: HGNC, mainclass

Members (27):
1. MCOLN1, MCOLN2, MCOLN3, PKD2, PKD2L1, PKD2L2, TRPA1, TRPC1, TRPC3, TRPC4, TRPC5, TRPC6, TRPC7, TRPM1, TRPM2, TRPM3, TRPM4, TRPM5, TRPM6, TRPM7, TRPM8, TRPV1, TRPV2, TRPV3, TRPV4, TRPV5, TRPV6